MNXR119074: reaction in the MetaNetX namespace

Reaction: tetramethylpyrazine (MNXM131116) + NAD(P)H (MNXM162231) + O2 (MNXM735438) = NAD(P) (MNXM137) + (Z)-N,N'-(but-2-ene-2,3-diyl)diacetamide (MNXM147656)
Not balanced or not checked.
Compounds:
- tetramethylpyrazine (MNXM131116; chebi:133246), C8H12N2, charge 0, SMILES CC1=NC(C)=C(C)N=C1C
- NAD(P)H (MNXM162231; metacycM:NADH-P-OR-NOP), C21H26N7O14P2*, charge -2, SMILES [*]O[C@@H]1[C@H](O)[C@@H](COP(=O)([O-])OP(=O)([O-])OC[C@H]2O[C@@H](N3C=CCC(C(N)=O)=C3)[C@H](O)[C@@H]2O)O[C@H]1N1C=NC2=C1N=CN=C2N
- O2 (MNXM735438; chebi:15379), O2, charge 0, SMILES O=O
- NAD(P) (MNXM137; metacycM:NAD-P-OR-NOP), C21H25N7O14P2*, charge -1, SMILES [*]O[C@@H]1[C@H](O)[C@@H](COP(=O)([O-])OP(=O)([O-])OC[C@H]2O[C@@H]([N+]3=CC=CC(C(N)=O)=C3)[C@H](O)[C@@H]2O)O[C@H]1N1C=NC2=C(N)N=CN=C21
- (Z)-N,N'-(but-2-ene-2,3-diyl)diacetamide (MNXM147656; metacycM:CPD-15902), C8H14N2O2, charge 0, SMILES CC(=O)N/C(C)=C(/C)NC(C)=O
EC numbers: 1.14.12

The same reaction in each source database:
- MetaCyc RXN-15015: 2,3,5,6-tetramethylpyrazine + dioxygen + NAD(P)H + H+ => (Z)-N,N'-(but-2-ene-2,3-diyl)diacetamide + NAD(P)+
- ModelSEED rxn48140: O2 + H+ + NADH-P-OR-NOP + 2,3,5,6,-tetramethyl-1,4-pyrazine = NAD-P-OR-NOP + (Z)-N,N'-(but-2-ene-2,3-diyl)diacetamide
